Reaction: H2O + NADP+ + N6-(L-1,3-Dicarboxypropyl)-L-lysine <-> H+ + L-Lysine + NADPH + 2-Oxoglutarate (SABIO-RK)

Arabidopsis thaliana: saccharopine dehydrogenase (NADP+, L-lysine-forming) (EC 1.5.1.8), LKR/SDH (Q9SMZ4). Source: Characterization of the two saccharopine dehydrogenase isozymes of lysine catabolism encoded by the single composite AtLKR/SDH locus of Arabidopsis (PMID 11080311).
  L-Lysine + NADPH + H+ + 2-Oxoglutarate => H2O + NADP+ + N6-(L-1,3-Dicarboxypropyl)-L-lysine; rate law Michaelis-Menten; recombinant; pH 7.5, 30 °C; Km(L-Lysine) 0.00518 ± 0.0007434 M, concentration(unknown compound) 0.00033 mg/ml, concentration(NADPH) 0.0004 M, concentration(2-Oxoglutarate) 0.014 M, concentration(L-Lysine) 0.00015 to 0.02 M
  NADPH + L-Lysine + H+ + 2-Oxoglutarate => NADP+ + N6-(L-1,3-Dicarboxypropyl)-L-lysine + H2O; rate law Michaelis-Menten; recombinant; pH 7.5, 30 °C; concentration(NADPH) 0.0004 M, concentration(unknown compound) 0.00033 mg/ml, Km(2-Oxoglutarate) 0.000272 ± 7.5e-06 M, concentration(2-Oxoglutarate) 1e-05 to 0.014 M, concentration(L-Lysine) 0.02 M
  L-Lysine + 2-Oxoglutarate + H+ + NADPH => NADP+ + N6-(L-1,3-Dicarboxypropyl)-L-lysine + H2O; rate law Michaelis-Menten; recombinant; pH 7.5, 30 °C; Km(NADPH) 4.4e-05 ± 3.8e-06 M, concentration(NADPH) 1e-05 to 0.004 M, concentration(L-Lysine) 0.02 M, concentration(unknown compound) 0.00033 mg/ml, concentration(2-Oxoglutarate) 0.014 M
Glycine max: saccharopine dehydrogenase (NADP+, L-lysine-forming) (EC 1.5.1.8). Source: Purification and characterization of bifunctional lysine-ketoglutarate reductase/saccharopine dehydrogenase from developing soybean seeds (PMID 10859195).
  L-Lysine + NADPH + H+ + 2-Oxoglutarate => NADP+ + N6-(L-1,3-Dicarboxypropyl)-L-lysine + H2O; tissue seed; rate law Michaelis-Menten; pH 7.2, 30 °C; concentration(L-Lysine) 0 to 0.02 M, concentration(NADPH) 0.0004 M, Km(L-Lysine) 0.0137 M, concentration(2-Oxoglutarate) 0.014 M
  2-Oxoglutarate + NADPH + H+ + L-Lysine => N6-(L-1,3-Dicarboxypropyl)-L-lysine + NADP+ + H2O; tissue seed; rate law Michaelis-Menten; pH 7.2, 30 °C; concentration(2-Oxoglutarate) 0 to 0.014 M, Km(2-Oxoglutarate) 0.0037 M, concentration(L-Lysine) 0.02 M, concentration(NADPH) 0.0004 M
Homo sapiens: saccharopine dehydrogenase (NADP+, L-lysine-forming) (EC 1.5.1.8), AASS (Q9UDR5). Source: Lysine-ketoglutarate reductase in human tissues (PMID 235294).
  2-Oxoglutarate + L-Lysine + NADPH + H+ => NADP+ + N6-(L-1,3-Dicarboxypropyl)-L-lysine + H2O; tissue liver; rate law Michaelis-Menten; pH 7.8, 23 °C; concentration(NADPH) 0.0004 M, concentration(2-Oxoglutarate) 0.03 M, Vmax 3.333e-07 mol s^-1 g^-1, concentration(L-Lysine) 0 to 0.05 M, Km(L-Lysine) 0.0015 M
  NADPH + H+ + 2-Oxoglutarate + L-Lysine => H2O + NADP+ + N6-(L-1,3-Dicarboxypropyl)-L-lysine; tissue liver; rate law Michaelis-Menten; pH 7.8, 23 °C; concentration(2-Oxoglutarate) 0 to 0.03 M, concentration(NADPH) 0.0004 M, concentration(L-Lysine) 0.05 M, Vmax 3.333e-07 mol s^-1 g^-1, Km(2-Oxoglutarate) 0.001 M
  2-Oxoglutarate + NADPH + H+ + L-Lysine => H2O + NADP+ + N6-(L-1,3-Dicarboxypropyl)-L-lysine; tissue liver; rate law Michaelis-Menten; pH 7.8, 23 °C; concentration(2-Oxoglutarate) 0.03 M, Km(NADPH) 8e-05 M, concentration(L-Lysine) 0.05 M, concentration(NADPH) 0 to 0.0004 M, Vmax 3.333e-07 mol s^-1 g^-1
  H+ + L-Lysine + 2-Oxoglutarate + NADPH => N6-(L-1,3-Dicarboxypropyl)-L-lysine + H2O + NADP+; tissue liver; rate law Competitive product inhibition; pH 7.8, 23 °C; concentration(L-Lysine) 0 to 0.05 M, concentration(NADPH) 0.0004 M, concentration(2-Oxoglutarate) 0.03 M, Vmax 3.333e-07 mol s^-1 g^-1, Km(L-Lysine) 0.0015 M, concentration(N6-(L-1,3-Dicarboxypropyl)-L-lysine) 0 to 0.01 M, Ki(N6-(L-1,3-Dicarboxypropyl)-L-lysine) 0.0002 M
  L-Lysine + 2-Oxoglutarate + H+ + NADPH => H2O + NADP+ + N6-(L-1,3-Dicarboxypropyl)-L-lysine; tissue liver; rate law Competitive product inhibition; pH 7.8, 23 °C; concentration(N6-(L-1,3-Dicarboxypropyl)-L-lysine) 0 to 0.01 M, concentration(2-Oxoglutarate) 0 to 0.03 M, Km(2-Oxoglutarate) 0.001 M, concentration(NADPH) 0.0004 M, Ki(N6-(L-1,3-Dicarboxypropyl)-L-lysine) 0.00014 M, concentration(L-Lysine) 0.05 M, Vmax 3.333e-07 mol s^-1 g^-1
  H+ + 2-Oxoglutarate + NADPH + L-Lysine => H2O + NADP+ + N6-(L-1,3-Dicarboxypropyl)-L-lysine; tissue liver
  NADPH + H+ + L-Lysine + 2-Oxoglutarate => NADP+ + N6-(L-1,3-Dicarboxypropyl)-L-lysine + H2O; tissue kidney
  H+ + L-Lysine + 2-Oxoglutarate + NADPH => N6-(L-1,3-Dicarboxypropyl)-L-lysine + NADP+ + H2O; tissue heart
  L-Lysine + 2-Oxoglutarate + NADPH + H+ => H2O + N6-(L-1,3-Dicarboxypropyl)-L-lysine + NADP+; tissue skin
Oryza sativa: saccharopine dehydrogenase (NADP+, L-lysine-forming) (EC 1.5.1.8). Source: The enzymology of lysine catabolism in rice seeds--isolation, characterization, and regulatory properties of a lysine 2-oxoglutarate reductase/saccharopine dehydrogenase bifunctional polypeptide (PMID 9249048).
  2-Oxoglutarate + NADPH + L-Lysine + H+ => H2O + NADP+ + N6-(L-1,3-Dicarboxypropyl)-L-lysine; tissue seed; rate law Sequential ordered; pH 7, 30 °C; concentration(2-Oxoglutarate) 0.01 M, concentration(NADPH) 0.00014 M, Km(L-Lysine) 0.00448 ± 0.00114 M, concentration(L-Lysine) 0 to 0.02 M
  NADPH + 2-Oxoglutarate + H+ + L-Lysine => H2O + N6-(L-1,3-Dicarboxypropyl)-L-lysine + NADP+; tissue seed; rate law Sequential ordered; pH 7, 30 °C; concentration(L-Lysine) 0.02 M, Km(2-Oxoglutarate) 0.00079 ± 0.00016 M, concentration(NADPH) 0.00014 M, concentration(2-Oxoglutarate) 0 to 0.01 M
  H+ + 2-Oxoglutarate + NADPH + L-Lysine => N6-(L-1,3-Dicarboxypropyl)-L-lysine + H2O + NADP+; tissue seed; rate law Sequential ordered; pH 7, 30 °C; concentration(L-Lysine) 0.02 M, concentration(NADPH) 0 to 0.00014 M, Km(NADPH) 3.2e-05 ± 1.1e-05 M, concentration(2-Oxoglutarate) 0.01 M
  NADPH + H+ + 2-Oxoglutarate + L-Lysine => H2O + NADP+ + N6-(L-1,3-Dicarboxypropyl)-L-lysine; tissue seed; rate law Noncompetitive product inhibition; pH 7, 30 °C; concentration(NADPH) 0.00014 M, Ki(N6-(L-1,3-Dicarboxypropyl)-L-lysine) 0.002 ± 0.00023 M, Km(N6-(L-1,3-Dicarboxypropyl)-L-lysine) 0.00025 ± 6e-05 M, concentration(L-Lysine) 0.02 M, concentration(2-Oxoglutarate) 0.01 M
Sorghum bicolor: saccharopine dehydrogenase (NADP+, L-lysine-forming) (EC 1.5.1.8). Source: Isolation and characterization of enzymes involved in lysine catabolism from sorghum seeds (PMID 15740075).
  NADPH + 2-Oxoglutarate + L-Lysine + H+ => NADP+ + N6-(L-1,3-Dicarboxypropyl)-L-lysine + H2O; tissue endosperm
Zea mays: saccharopine dehydrogenase (NADP+, L-lysine-forming) (EC 1.5.1.8), O04709. Source: Lysine-ketoglutarate reductase activity in developing maize endosperm (PMID 16662332).
  L-Lysine + H+ + 2-Oxoglutarate + NADPH => H2O + NADP+ + N6-(L-1,3-Dicarboxypropyl)-L-lysine; tissue endosperm; rate law Michaelis-Menten; pH 7, 30 °C; Km(L-Lysine) 0.0052 M, concentration(NADPH) 0.0001 M, concentration(L-Lysine) 0 to 0.0167 M, concentration(unknown compound) 0.03 to 0.06 mg/ml, concentration(2-Oxoglutarate) 0.0083 M
  NADPH + L-Lysine + H+ + 2-Oxoglutarate => H2O + NADP+ + N6-(L-1,3-Dicarboxypropyl)-L-lysine; tissue endosperm; rate law Michaelis-Menten; pH 7, 30 °C; concentration(2-Oxoglutarate) 0 to 0.0083 M, concentration(NADPH) 0.0001 M, concentration(unknown compound) 0.03 to 0.06 mg/ml, Km(2-Oxoglutarate) 0.0018 M, concentration(L-Lysine) 0.0167 M
Zea mays: saccharopine dehydrogenase (NADP+, L-lysine-forming) (EC 1.5.1.8), O04709. Source: Partial purification and characterization of lysine-ketoglutarate reductase in normal and opaque-2 maize endosperms (PMID 16668738).
  NADPH + L-Lysine + H+ + 2-Oxoglutarate => NADP+ + N6-(L-1,3-Dicarboxypropyl)-L-lysine + H2O; tissue endosperm; rate law Competitive product inhibition; pH 7, 30 °C; concentration(unknown compound) 0.03 to 0.2 mg/ml, concentration(NADPH) 0.0001 M, concentration(L-Lysine) 0 to 0.03 M, concentration(2-Oxoglutarate) 0.01 M, concentration(N6-(L-1,3-Dicarboxypropyl)-L-lysine) 0 to 0.0004 M, Ki(N6-(L-1,3-Dicarboxypropyl)-L-lysine) 0.00014 M
  NADPH + H+ + L-Lysine + 2-Oxoglutarate => H2O + NADP+ + N6-(L-1,3-Dicarboxypropyl)-L-lysine; tissue endosperm; rate law Noncompetitive product inhibition; pH 7, 30 °C; concentration(L-Lysine) 0.02 M, concentration(NADPH) 0.0001 M, concentration(2-Oxoglutarate) 0 to 0.004 M, concentration(unknown compound) 0.03 to 0.2 mg/ml, concentration(N6-(L-1,3-Dicarboxypropyl)-L-lysine) 0 to 0.0004 M, Ki(N6-(L-1,3-Dicarboxypropyl)-L-lysine) 0.00021 M